C1b-C1b:S2a+*-*+X:C4a-C4a
KEGG reaction class RC02944 (atom-type changes at the reaction centre, the different atoms and the matched atoms)

Substrate-product pairs
* 2-Bromoacetaldehyde / S-(Formylmethyl)glutathione

Reactions
* 2-Bromoacetaldehyde + Glutathione <=> S-(Formylmethyl)glutathione + Hydrobromic acid (R07116)

Pathways
* Metabolism of xenobiotics by cytochrome P450 (rn00980)

Orthologs
* glutathione S-transferase [EC:2.5.1.18] (K00799)
* prostaglandin-H2 D-isomerase / glutathione transferase [EC:5.3.99.2 2.5.1.18] (K04097)
* glutathione S-transferase kappa 1 [EC:2.5.1.18] (K13299)
* glutathione S-transferase P [EC:2.5.1.18] (K23790)
